TLR and RLR signaling pathways
Distinct and Orchestrated Functions of RNA Sensors in Innate Immunity. GuanQun Liu, et al. Immunity. ;53(1):26-42. PMC7367493, F1

RNA-sensing TLRs predominately localize to the endosome and include TLR3, TLR7, TLR8 and TLR13. TLR3 recognizes dsRNA. TLR7 and TLR8 contain one binding site with specificity for guanosine and uridine, respectively, and the other binding site for ssRNA. TLR13 recognizes bacterial 23S rRNA. All RNA-sensing TLRs form homodimers upon activation. TLR7, TLR8 and TLR13 engage MyD88 as an adaptor protein to form the ‘Myddosome’, which is a multi-protein complex of MyD88, IRAK1, IRAK2 and IRAK4. The ‘Myddosome’ recruits TRAF6 and TAK1 to activate MAPKs, NF-κB, and IRF5. TLR3 signals through the adaptor protein TRIF to activate IRF3 via the TRAF3-TBK1–IKKε axis, or to activate MAPKs and NF-κB via the TRAF6-RIPK1-TAK1 axis. In plasmacytoid DCs, TLR7 activates IRF7 through TRAF6. It is noted that, for simplicity, this cell-type specific pathway is not illustrated separately. Nuclear translocation of activated transcription factors ultimately drives the expression of proinflammatory cytokines and type I and III IFNs. The RLR family members RIG-I and MDA5 localize to the cytoplasm and preferentially recognize 5’ di-or tri-phosphorylated short dsRNA and long dsRNA, respectively. ZCCHC3 facilitates RNA binding of RIG-I and MDA5. Structurally, RIG-I is held in an auto-repressed, closed conformation, while MDA5 likely adopts an open and flexible conformation. Cognate RNA-ligand binding induces conformational changes in RIG-I and MDA5 that expose their N-terminal CARDs, which are then subjected to posttranslational modifications (PTMs). PP1α or PP1γ-mediated dephosphorylation and TRIM25-mediated K63-linked ubiquitination at the CARDs induce further activation of RIG-I, which subsequently engages the chaperon protein 14–3-3ε for cytosol-to-mitochondrial translocation. Riplet modifies the C-terminal domain (CTD) of RIG-I with K63-linked-polyubiquitin chains. TRIM65 mediates K63-linked ubiquitination of MDA5 in its helicase domain, which induces MDA5 activation. The cytosol-to-mitochondria translocation of MDA5 is facilitated by 14–3-3η. Both RIG-I and MDA5 interact with and activate MAVS on mitochondria (and also other organelles), which subsequently activates IRF3 via TBK1 or IKKε and NF-κB via the IκB kinase (IKK) complex. LGP2 has been shown to facilitate MDA5 activation, whereas it inhibits antiviral signaling by RIG-I. Type I IFNs induced by TLR or RLR signaling bind to the type I IFN receptor (consisting of IFNAR1 and IFNAR2) and activate the Janus kinase (JAK)–signal transducer of activators of transcription (STAT) pathway to transcriptionally upregulate many ISGs including TLRs and RLRs themselves.

Text mining of the figure suggests these Homo sapiens genes: IFNAR1, TRAF3, TBK1, IFNAR2, JAK1, TLR8, TLR3, TLR7, IRF3, RIPK1, IRF7, IRAK4, IRAK2, IRAK1, TRAF6, MYD88, IRF5, TRIM25, ZCCHC3, TRIM65, MAVS
